MNXR182731: TrnRxn_cpd30666

Reaction: sodium molybdate dihydrate [side 1] = sodium molybdate dihydrate [side 2]
Mass and charge balanced. Transport between compartments.
Compounds:
- sodium molybdate dihydrate (MNXM161182; chebi:75213), H4MoNa2O6, charge 0, SMILES O=[Mo](=O)([O-])[O-].[H]O[H].[H]O[H].[Na+].[Na+]

The same reaction in each source database:
- ModelSEED rxn39123 (TrnRxn_cpd30666): Sodium molybdate dihydrate [inside] = Sodium molybdate dihydrate [outside]
